# rno-miR-320-3p

Organism: Rattus norvegicus
Source: miRTarBase
Content: experimentally tested microRNA to target interactions; genes are those of the organism named

Repressed targets with strong evidence (3):
- Igf1r (insulin-like growth factor 1 receptor): Western blot;qRT-PCR; PMID 18986336
- Igf1 (insulin-like growth factor 1): Western blot;qRT-PCR; PMID 18986336
- Aqp1 (aquaporin 1): Luciferase reporter assay; PMID 26850728
